Tumour suppressor functions of BAP1, Merlin and p16INK4a/p14ARF proteins
Biological basis for novel mesothelioma therapies. Joanna Obacz, et al. Br J Cancer. 2021 Oct 12;125(8):1039-1055. PMC8505556, F2

a In the endoplasmic reticulum (ER), BAP1 deubiquitinates and stabilises the type-3 inositol-1,4,5-trisphosphate receptor (IP3R3), controlling the Ca2+ flux into mitochondria and the subsequent release of cytochrome c and apoptosis. The nuclear BAP1 activity leads to BRCA1–BARD1-complex-dependent DNA repair as well as chromatin modification through histone deubiquitination. b At the plasma membrane, Merlin inhibits promigratory and prosurvival signalling cascades, including those mediated by focal adhesion kinase (FAK)–Src and phosphatidylinositol 3-kinase (PI3K)–AKT–mammalian target of rapamycin (mTOR)1 pathways. It also activates the mammalian Hippo pathway, which results in the phosphorylation of YAP/TAZ transcription co-activators, precluding their nuclear translocation and the TEA domain (TEAD)-dependent expression of numerous oncogenes. c p14ARF promotes cell-cycle arrest and apoptosis by preventing p53 degradation, while p16INK4a inhibits cell-cycle progression by binding and inactivating CDK4/6 protein and the downstream effector, retinoblastoma (Rb) protein.

Possible Homo sapiens genes, matched automatically to the figure's text: BAP1, PRC1, BRCA1, BRCA2, RAD52, MST1, LATS1, LATS2, MYC, CDK4, BAX
